MNXR185068: reaction in the MetaNetX namespace

Reaction: Reduced flavin + O2 + a 12-hydroxyjasmonyl-L-alpha-amino acid = Flavin + a 12-oxojasmonyl-L-alpha-amino acid + 2 H2O
Not balanced or not checked.
Compounds:
- Reduced flavin (MNXM728242; seedM:cpd21035), C12H11N4O2*, charge 0, SMILES [*]N1C2=CC(C)=C(C)C=C2NC2C(=O)NC(=O)N=C21
- O2 (MNXM735438; chebi:15379), O2, charge 0, SMILES O=O
- a 12-hydroxyjasmonyl-L-alpha-amino acid (MNXM742188; chebi:138374), C14H19NO5*, charge -1, SMILES [*][C@H](NC(=O)CC1CCC(=O)C1C/C=C\CCO)C(=O)[O-]
- Flavin (MNXM729101; seedM:cpd11630), C12H9N4O2*, charge 0, SMILES [*]N1C2=CC(C)=C(C)C=C2N=C2C(=O)NC(=O)N=C21
- a 12-oxojasmonyl-L-alpha-amino acid (MNXM742201; chebi:138463), C14H17NO5*, charge -1, SMILES [*][C@H](NC(=O)CC1CCC(=O)C1C/C=C\CC=O)C(=O)[O-]
- H2O (WATER; mnx:WATER), H2O, charge 0, SMILES [H]O[H]

The same reaction in each source database:
- ModelSEED rxn43294: O2 + Reduced flavin + CPD-19821 = 2 H2O + H+ + Flavin + 12-oxojasmonoyl-L-amino-acids
